Organism: Escherichia coli K-12

Reactions catalysed
2-Isopropylmalic acid => Water + Isopropylmaleate
Isopropylmaleate + Water => 3-Isopropylmalate

Subunits
3-isopropylmalate dehydratase large subunit (leuC, UniProt P0A6A6), EC 4.2.1.33. Involved in 3-isopropylmalate dehydratase activity. Catalyzes the isomerization between 2-isopropylmalate and 3-isopropylmalate, via the formation of 2-isopropylmaleate.
3-isopropylmalate dehydratase small subunit (leuD, UniProt P30126), EC 4.2.1.33. Involved in 3-isopropylmalate dehydratase activity. Catalyzes the isomerization between 2-isopropylmalate and 3-isopropylmalate, via the formation of 2-isopropylmaleate.

Enzyme or complex: isopropylmalate isomerase 	